Caption: Proposed metabolic pathway derived from the metabolites significantly altered in liver tissues depending on the administration of Platycodon grandiflorum to High-Fat Diet (HFD)-induced obese mice. In the histograms, the peak intensity was plotted on the y-axis, while the different experimental groups were plotted on the x-axis. Black square ND, group fed with a normal diet; red square HFD, group fed with a high-fat diet; orange square HPGL, group fed with a high-fat diet and 1% P. grandiflorum; brown square HPGH, group fed with a high-fat diet and 5% P. grandiflorum.
Paper: Mass Spectrometry-Based Metabolomic and Lipidomic Analyses of the Effects of Dietary Platycodon grandiflorum on Liver and Serum of Obese Mice under a High-Fat Diet. Hye Min Park, et al. Nutrients. 2017 Jan;9(1):71. PMC5295115, F3
Pathway figure: Proposed metabolic pathway derived from the metabolites significantly altered in liver tissues depending on the administration of Platycodon grandiflorum to High-Fat Diet (HFD)-induced obese mice
